Curated chemical-gene interactions, Comparative Toxicogenomics Database
Organism: Ovis aries

Interactions in context:
- 3-(6-isobutyl-9-methoxy-1,4-dioxo-1,2,3,4,6,7,12,12a-octahydropyrazino(1',2'-1,6)pyrido(3,4-b)indol-3-yl)propionic acid tert-butyl ester inhibits the reaction [ABCG2 protein results in increased transport of the compound] (PMID 37011773)
- ABCG2 protein results in increased transport of the compound (PMID 37011773)

Compound: ethirimol (MeSH C007643)
